Pathway figure: Corneal Lymphangiogenesis: Current Pathophysiological Understandings and Its Functional Role in Ocular Surface Disease
Paper: Corneal Lymphangiogenesis: Current Pathophysiological Understandings and Its Functional Role in Ocular Surface Disease. Hyung-Keun Lee, et al. Int J Mol Sci. 2021 Nov;22(21):11628. PMC8583961, F2

Caption: Intracellular signaling pathway of VEGF and VEGF receptor for lymphangiogenesis. VEGF, vascular endothelial growth factor.
